Fibroblast growth factor 10, fibroblast growth factor receptor 2 isoform IIIb signaling in genital tissue, reduced leads to Preputial epithelial morphogenesis, disrupted
Key event relationship 3707, AOP-Wiki
Upstream event: Fibroblast growth factor 10, fibroblast growth factor receptor 2 isoform IIIb signaling in genital tissue, reduced
Downstream event: Preputial epithelial morphogenesis, disrupted

Taxa (evidence): Mus musculus (high), Homo sapiens (moderate), Rattus norvegicus (moderate), Cavia porcellus (moderate), Mammalia (moderate)
Life stages: Embryo (high), Foetal (high), Fetal (high)
Sex: Male (high), Female (moderate)

Part of:
- Androgen receptor antagonism leads to delayed preputial separation via reduced fibroblast growth factor in genital-tubercle tissues (AOP 619)

Description:
This KER describes the mechanistic link between reduced paracrine FGF10–FGFR2‑IIIb signaling in the developing genital tubercle (KEupstream) and disruption of preputial epithelial morphogenesis (KEdownstream). FGF10 produced by genital mesenchyme signals to the epithelial FGFR2‑IIIb isoform in adjacent surface ectoderm and urethral endoderm, supporting epithelial progenitor proliferation, stratification/maturation, and the ventral outgrowth and fusion of the preputial swellings around the developing glans and urethral tube (Ohuchi et al., 2000; Petiot et al., 2005; Gredler et al., 2015; Harada et al., 2015). Reduction of this axis, whether by genetic loss of FGF10 or FGFR2‑IIIb, tissue‑specific deletion of FGFR2 in ectoderm or endoderm, or upstream pathway perturbations that lower ligand availability or receptor expression/activation (e.g., AR antagonism reducing FGFR2‑IIIb and FGF10 in GT organ culture; SHH signaling that positions mesenchymal FGF10 in GT; WNT/β‑catenin or ISL1 programs that modulate FGF10). impairs epithelial proliferation, stratification, and organization, resulting in failed ventral prepuce closure and hypospadias with ventral tethering phenotypes (Petiot et al., 2005; Gredler et al., 2015; Harada et al., 2015; Perriton et al., 2002; Haraguchi et al., 2000; Lin et al., 2008; Ching et al., 2018).
The relationship is rooted in epithelial-mesenchymal crosstalk conserved across organs: FGF10, a principal ligand for epithelial FGFR2‑IIIb, activates this receptor and its canonical cascades (ERK/AKT/PLCγ) in epithelia, providing plausible mediators between receptor output and epithelial behaviors; in GT, reduced FGFR2‑IIIb is empirically linked to reduced proliferation and disordered epithelial organization, but cascade‑level causality remains to be shown (Ohuchi et al., 2000; Itoh & Ornitz, 2011; Gredler et al., 2015). In the genital tubercle, the spatial deployment of FGF10-FGFR2‑IIIb signaling contributes to ventral prepuce expansion and closure; ectodermal FGFR2 is specifically required for ventral fusion and for maintaining a closed urethral tube, whereas endodermal FGFR2 is required for urethral epithelial maturation (Gredler et al., 2015; Harada et al., 2015; Satoh et al., 2004; Yamada et al., 2006). Within the established GT signaling network, SHH from the urethral epithelium promotes mesenchymal FGF10, and WNT/ISL1 programs influence mesenchymal FGF10 and epithelial behaviors; thus, perturbations in these inputs can secondarily diminish FGF10–FGFR2‑IIIb signaling and disrupt preputial morphogenesis. (Perriton et al., 2002; Seifert et al., 2010; Lin et al., 2008; Ching et al., 2018; Suzuki et al., 2002).

Evidence collection:
Evidence for this KER was assembled through a combination of expert knowledge and AI-assisted literature search and synthesis. Specifically, a combination of Claude (Anthropic) using Sonnet 4.6, and EPA AI, using GPT5, was used to identify, retrieve, and summarize relevant primary and secondary literature, and to draft the initial content of this KER page. All citations generated through this process were subsequently reviewed and verified by the KER author against primary sources and DOI resolution checks, prior to inclusion. Users of this KER are advised that AI-assisted evidence assembly may introduce selection bias or gaps in coverage that differ from a fully systematic human-conducted review, and independent verification of the evidence base is encouraged. A copy of the initial prompt is attached to AOP619.
A review of primary experimental literature using the following databases and search strategies was employed:
PubMed/MEDLINE and Google Scholar using the following search terms and Boolean combinations: "FGF10" AND "FGFR2" AND "prepuce" OR "preputial", "FGFR2-IIIb" AND "hypospadias" AND "genital tubercle", "FGF10 knockout" AND "external genitalia" AND "mouse", "FGFR2 conditional knockout" AND "prepuce", "FGF10 FGFR2 hypospadias human", "preputial morphogenesis" AND "fibroblast growth factor".
Searches were conducted in April 2026 with no formal date restriction. Screening criteria prioritized: (1) primary experimental studies using genetic loss-of-function models (null mutants and conditional knockouts); (2) pharmacological studies (AR antagonism) that implicate this pathway; (3) human tissue studies (immunohistochemistry, sequencing) in hypospadias patients; and (4) cross-species comparative studies. Reviews were used to triangulate but not as primary evidence sources.

Biological plausibility:
In the genital tubercle (GT), FGF10 is produced by genital mesenchyme and FGFR2‑IIIb is transcribed in adjacent surface ectoderm and urethral epithelium, positioning a paracrine axis across the mesenchyme–epithelium boundary where the preputial folds arise (Gredler et al., 2015; Satoh et al., 2004; Yamada et al., 2006; Suzuki et al., 2002). FGF10 is a major ligand for epithelial FGFR2‑IIIb across multiple organs, and high‑affinity signaling requires heparan‑sulfate proteoglycans as cofactors (Ohuchi et al., 2000; Ornitz, 2015). FGFR2b activates canonical cascades in epithelia (MAPK/ERK, PI3K/AKT, PLCγ), providing plausible mediators between receptor output and epithelial behaviors (Ornitz, 2015). In the genital tubercle, epithelial FGFR2 deletion prolongs G1, reduces proliferation, and disrupts columnar morphogenesis/adhesion and stratification, linking diminished receptor output to the epithelial behaviors required for preputial fold expansion and fusion; assignment of these effects to specific cascades in GT epithelium has not yet been shown (Gredler et al., 2015).
These pathway outputs map directly onto the epithelial behaviors needed for preputial morphogenesis. Preputial swellings elevate from the lateral GT at ~E13–E13.5 and must expand and fuse ventrally around the glans/urethral tube between ~E15.5 and E17.5 (Satoh et al., 2004; Yamada et al., 2006; Suzuki et al., 2002). When FGF10→FGFR2‑IIIb signaling is reduced, GT epithelia exhibit diminished proliferation and impaired columnar/adhesive organization, blunting lateral‑to‑ventral fold expansion and compromising midline fusion competence; consequently, the ventral prepuce fails to close, yielding ventral tethering and a persistent ventral groove by late gestation (Gredler et al., 2015; Harada et al., 2015). Genetic sufficiency data reinforce this linkage: global loss of FGFR2‑IIIb or FGF10 arrests urethral epithelial maturation and produces glans/prepuce malformations and severe hypospadias (Petiot et al., 2005). Tissue‑specific deletions show compartmental requirements, ectodermal FGFR2 is necessary for ventral prepuce closure and for maintaining a closed urethral tube, whereas endodermal FGFR2 is required for urethral epithelial proliferation, stratification, and maturation, indicating that reduced signaling in ectoderm predominantly blocks fold fusion, while reduced signaling in endoderm weakens the epithelial template on which closure depends (Gredler et al., 2015; Harada et al., 2015).
Finally, pathway context helps explain sensitivity and modifiers: SHH from the urethral epithelium promotes mesenchymal FGF10 and GT growth, and WNT/β‑catenin and ISL1 programs regulate mesenchymal FGF10 and epithelial behaviors; perturbations in these inputs can secondarily depress FGF10– FGFR2‑IIIb signaling and disrupt preputial morphogenesis (Perriton et al., 2002; Seifert et al., 2010; Lin et al., 2008; Ching et al., 2018). Because FGF10 signals via FGFR2‑IIIb and high‑affinity signaling requires heparan‑sulfate proteoglycans, disturbances in HS biosynthesis or sulfation are plausible modulators of this KER, although GT‑specific HS loss‑of‑function data were not identified (Ohuchi et al., 2000; Ornitz, 2015)

Empirical evidence:
Genetic null models (mouse)
FGFR2‑IIIb−/− and FGF10−/−. In FGFR2‑IIIb null embryos, early GT outgrowth is grossly normal, but by E13.5 the ventral urethral plate develops a precocious proximal opening and a furrow along the urethral seam; by E15.5–E17.5, the penile urethra fails to internalize and ventral prepuce does not form, yielding severe hypospadias. FGF10 null males and females similarly exhibit severe proximal hypospadias with arrested epithelial maturation. Concordant phenotypes in FGF10 and FGFR2‑IIIb nulls provide strong genetic evidence that the FGF10–FGFR2‑IIIb pair is essential for urethral tube internalization and ventral prepuce development (Petiot et al., 2005).
Tissue-specific (conditional) knockout models (mouse)
Ectoderm vs endoderm roles. Conditional deletion of FGFR2 in the surface ectoderm disrupts ventral prepuce closure and maintenance of a closed urethral tube, producing severe hypospadias and ventral tethering; mislocalization of preputial swellings is evident from the onset of prepuce development (≈E13.0) and progresses to hypospadic orifices. In contrast, endodermal FGFR2 deletion causes milder hypospadias with impaired maturation and stratification of the urethral epithelium. These data demonstrate compartment‑specific sufficiency of FGFR2 signaling for preputial epithelial morphogenesis (Gredler et al., 2015; Harada et al., 2015).
Endocrine pharmacology linking upstream perturbation to the FGF axis and downstream morphology
- Ex vivo GT organ culture: Flutamide produced a clear, dose‑dependent reduction of FGFR2‑IIIb transcripts after 48 h (10⁻⁵ M no effect; 10⁻⁴–10⁻³ M progressive loss), with co‑treatment DHT (5×10⁻⁶ M) rescuing FGFR2‑IIIb; FGF10 was also reduced at higher flutamide doses in both male and female GTs. These findings show AR‑dependent control over the FGF10–FGFR2‑IIIb axis in GT tissue (Petiot et al., 2005).
- In vivo alignment: AR antagonism during the programming window feminizes male urethral development and yields ventral tethering/failed ventral closure, consistent with the preputial defects seen with ectodermal FGFR2 loss; while in vivo FGF10/FGFR2‑IIIb transcripts were not quantified, the morphological outcomes align with reduced epithelial FGF signaling (Seifert et al., 2008; Sinclair et al., 2016). Note: Gredler’s comment on flutamide lowering FGFR2 in GT transcriptionally cites Petiot’s ex vivo data (Gredler et al., 2015; Petiot et al., 2005).
Cross-species comparative and organ culture manipulation (mouse ↔ guinea pig)
Species differences and causal tuning by FGF/SHH level. In guinea pig (which normally maintains an open urethral groove), GT expression of Shh, FGF8, FGF10, FGFR2, and Hoxd13 is >4‑fold lower than in mouse. In organ culture, Hedgehog and FGF pathway inhibitors induced/maintained a urethral groove and restrained preputial development in mouse GT, whereas recombinant SHH or FGF10 proteins promoted preputial development in guinea pig GT. These gain‑ and loss‑of‑function manipulations support that the level of FGF10–FGFR2‑IIIb (and SHH) signaling causally influences whether preputial morphogenesis proceeds versus biasing toward an open groove configuration (Wang & Zheng, 2025).
Human tissue and genetic evidence (translation; indirect)
- Protein-level alterations in prepuce/foreskin. In hypospadiac foreskin, immunohistochemistry demonstrates altered or reduced staining for FGF10/FGFR2 relative to controls (with some studies including FGF8); some cohorts report significant protein differences without concordant mRNA changes by qPCR, suggesting post‑transcriptional regulation or altered localization (Haid et al., 2020; Emaratpardaz et al., 2024).
- Severity correlation. In preputial tissue from boys with hypospadias, reduced FGF10 protein levels (IHC/Western) have been reported, with greater reduction in more severe cases, supporting a link between diminished upstream FGF10 and preputial pathology (Yamada et al., 2025).
- Genetic associations. Rare FGFR2 variants have been identified in familial hypospadias (Swedish cohort), and population‑level FGF10 SNPs are associated with increased hypospadias risk in a large, diverse cohort, supporting human plausibility that perturbations of the FGF10–FGFR2‑IIIb axis can contribute to preputial/urethral developmental defects (Beleza‑Meireles et al., 2007; Carmichael et al., 2013). For anatomical translation of epithelial compartments to human foreskin/prepuce, see keratin boundary mapping in fetal tissues (Kurzrock et al., 1999).

Uncertainties and inconsistencies:
Human protein vs mRNA discordance and postnatal sampling
In hypospadiac foreskin, immunohistochemistry shows altered/lower FGF8, FGF10, and FGFR2 protein patterns versus controls (p < 0.01), yet qPCR detects no significant mRNA differences in the same samples; cases were postnatal surgical specimens (mean age ≈25 months for patients, ≈77 months for controls), not embryonic tissues. This limits inference about whether reduced prenatal FGF10/FGFR2‑IIIb signaling is causal versus secondary to altered tissue architecture or post‑transcriptional regulation (Haid et al., 2020). A separate pediatric foreskin study also reports lower FGF8/FGF10/FGFR2 IHC signals in hypospadias (p < 0.05), further supporting protein‑level differences with uncertain transcriptional basis (Emaratpardaz et al., 2024).
Quantitative response–response gap in vivo
Ex vivo GT culture shows a clear dose‑response for transcript loss after 48 h of AR antagonism (FGFR2‑IIIb, and FGF10 at higher doses), and compartmental sufficiency is defined genetically. However, graded in vivo measurements linking partial reductions in FGF10/FGFR2‑IIIb signaling to incremental failures of ventral prepuce closure are limited (semi‑quantitative rather than absolute readouts of receptor signaling; few time‑resolved, compartment‑specific quantifications) (Petiot et al., 2005; Gredler et al., 2015).
Cross‑species endpoint definition
Because guinea pig normally retains an open urethral groove and lacks full ventral prepuce enclosure, “disrupted preputial epithelial morphogenesis” should be scored as shifts in prepuce‑vs‑groove balance in that species. Applying a mouse‑style “failed ventral enclosure” endpoint across species could misclassify outcomes and obscure true cross‑species concordance (Wang & Zheng, 2025).

Known modulating factors:
Modulating Factor | Details | Effect on KER | References
Heparan sulfate proteoglycans (HSPGs) | HSPGs are required cofactors that promote high‑affinity FGF10–FGFR2‑IIIb complex formation and signaling; HS chain length and sulfation pattern modulate ligand–receptor binding and signaling strength. | Disruption of HS biosynthesis/sulfation is expected to attenuate FGF10–FGFR2‑IIIb signaling and weaken preputial epithelial morphogenesis; GT‑specific HS loss‑of‑function data are not yet available. | Ohuchi et al., 2000; Ornitz, 2015.
Sex (androgen environment) | Male and female GT explants show similar dose‑dependent reductions of FGFR2‑IIIb and FGF10 with flutamide ex vivo, but in vivo AR antagonism during the window feminizes male urethral development while females are largely unaffected. | The molecular AR→FGF axis operates in both sexes, but reduced signaling has greater morphogenetic consequences in males. | Petiot et al., 2005; Seifert et al., 2008; Sharpe, 2020.
Sonic hedgehog (SHH) pathway activity | SHH from the urethral epithelium promotes mesenchymal FGF10 and GT growth; conditional Shh loss reduces FGF10 (GT), and SHH/FGF manipulations in organ culture shift the balance between preputial outgrowth and persistence of a urethral groove. Shh does not appear to regulate FGFR2 transcription in GT. | Reduced SHH can secondarily lower FGF10 and diminish the upstream KE, biasing development toward groove persistence and restrained preputial development. | Perriton et al., 2002; Seifert et al., 2010; Gredler et al., 2015; Wang & Zheng, 2025.
WNT/β‑catenin signaling | β‑catenin is required in external genital epithelial tissues; WNT programs interface with epithelial adhesion/morphogenesis and with mesenchymal cues that include FGF10. | Reduced WNT/β‑catenin signaling can impair epithelial behaviors needed for preputial fusion and may lower FGF10 support, weakening the upstream KE and exacerbating KEdownstream defects. | Lin et al., 2008.
ISL1 transcriptional program | ISL1 controls mesenchymal expansion via regulation of Bmp4, FGF10, and Wnt5a in the developing external genitalia. | Reduced ISL1 activity diminishes FGF10 and related cues, decreasing FGF10–FGFR2‑IIIb signaling and compromising preputial epithelial morphogenesis. | Ching et al., 2018.
Ligand redundancy at FGFR2‑IIIb | FGFR2‑IIIb can bind multiple epithelial ligands (e.g., FGF7, FGF10); FGF10 is a major ligand across epithelia. | Partial compensation by other ligands (e.g., FGF7) could blunt the impact of reduced FGF10 on this KER, potentially modifying effect size and penetrance. | Ohuchi et al., 2000; Itoh & Ornitz, 2011.
FGFR2 compartment specificity | Ectodermal FGFR2 is required for ventral prepuce closure and maintenance of a closed urethral tube; endodermal FGFR2 supports urethral epithelial proliferation/stratification. | The same reduction in upstream signaling produces different downstream severities depending on which epithelial compartment is most affected. | Gredler et al., 2015; Harada et al., 2015.

Response-response relationship:
Direct, quantitative dose–response data that map graded reductions in FGF10/FGFR2‑IIIb signaling to graded severity of preputial epithelial morphogenesis defects remain limited. However, several semi‑quantitative relationships support a graded or threshold‑like linkage:
Genetic dosage and compartment specificity (mouse).
Homozygous loss of FGFR2‑IIIb (or FGF10) produces severe hypospadias with failure of ventral prepuce formation, whereas early GT outgrowth remains grossly normal, indicating a threshold requirement for epithelial FGFR2‑IIIb signaling during the period of preputial outgrowth/fusion (Petiot et al., 2005). Conditional deletions show graded, compartment‑specific consequences: endodermal FGFR2 loss yields milder hypospadias with impaired epithelial maturation, while ectodermal FGFR2 loss causes severe failure of ventral prepuce closure and ventral tethering, implying that the magnitude and site of receptor loss scale with the severity of preputial defects (Gredler et al., 2015; Harada et al., 2015).
Temporal and morphometric context (mouse).
The period of preputial elevation and ventral fusion (~E13–E17.5) aligns with the stages when epithelial FGFR2‑IIIb signaling is required; failure of ventral prepuce closure becomes apparent as development proceeds toward late gestation, consistent with a progressive deficit when upstream signaling is reduced (Satoh et al., 2004; Yamada et al., 2006; Suzuki et al., 2002; Gredler et al., 2015; Harada et al., 2015).
Together, these findings support a semi‑quantitative picture in which partial attenuation of FGF10/FGFR2‑IIIb signaling can produce milder epithelial maturation defects, while more profound or compartment‑targeted reductions (especially in ectoderm) cross a threshold that results in failed ventral prepuce closure and ventral tethering. Nonetheless, the field lacks in vivo, compartment‑resolved measurements that link incremental decreases in ligand/receptor levels or receptor activation (e.g., pERK readouts) to graded preputial outcomes.

Time scale:
The temporal relationship is clear from mouse developmental staging. FGFR2‑IIIb transcripts are detected in the urethral plate epithelium beginning at E10.5 and persist through E16.5; expression appears in the paired preputial swellings as they emerge along the lateral edges of the tubercle at ~E13.5 (Petiot et al., 2005). Consistent with this, FGF signaling is first detected in GT mesenchyme at ~E11.5, is evident in mesenchyme, ectoderm, and endoderm by ~E13.5, and becomes predominantly epithelial by ~E14.5 (Harada et al., 2015). The preputial swellings initiate around E13.0–E13.5 and then grow laterally and ventrally to form the prepuce; by E15.5 the swellings cover the proximal glans, and by ~E17.0–E17.5 the prepuce normally surrounds the glans and penile shaft (Satoh et al., 2004; Suzuki et al., 2002; Petiot et al., 2005; Gredler et al., 2015; Wang & Zheng, 2025). In FGFR2‑IIIb null embryos, ventral defects in the urethral plate and preputial domain are evident by E13.5, and the ventral prepuce fails to form thereafter; by late gestation the urethra remains open with only lateral preputial tissue present (Petiot et al., 2005). In ectoderm‑specific FGFR2 deletion, mislocalization of the preputial swellings is already apparent at ~E13.0 and progresses to failed ventral prepuce closure (Gredler et al., 2015). Taken together, these data indicate that detectable disruption of preputial morphogenesis follows within roughly one to two embryonic days of the stage when preputial swellings normally initiate (~E13.0–E13.5), with the full morphogenetic outcome (failed ventral enclosure/ventral tethering) established over the ensuing embryonic days through ~E17.0–E17.5 (Petiot et al., 2005; Gredler et al., 2015).

Feedback loops:
SHH→FGF10 feed‑forward influence
Evidence: In the genital tubercle (GT), SHH is produced by the urethral epithelium and promotes mesenchymal growth; Shh loss reduces mesenchymal FGF10 in GT, placing SHH upstream of the FGF10–FGFR2‑IIIb axis (Perriton et al., 2002; Seifert et al., 2010). In organ culture, inhibiting SHH/FGF signaling restrains preputial development and maintains a urethral groove in mouse GT, whereas adding SHH or FGF10 promotes preputial outgrowth in guinea pig GT, which normally exhibits an open groove (Wang & Zheng, 2025). Together, these findings support a feed‑forward influence in which SHH maintains/boosts FGF10 to drive epithelial FGFR2‑IIIb signaling needed for preputial morphogenesis.
FGF→SHH feedback in GT (not demonstrated)
Evidence: In limb, FGFR2‑IIIb acts upstream of Shh, illustrating a reciprocal logic in another organ (Revest et al., 2001). In GT, however, data argue against a similar feedback: conditional Shh deletion did not alter FGFR2 mRNA in GT, and early urethral Shh/FGF8 domains are established even in FGFR2‑IIIb nulls (though maturation subsequently fails), indicating that direct FGF→Shh feedback has not been shown in GT (Gredler et al., 2015; Petiot et al., 2005). Thus, a reciprocal SHH↔FGF loop (as in lung branching) is not established for genital preputial morphogenesis.
SHH/FGF cooperation vs formal feedback loop
Evidence: The combined gain‑ and loss‑of‑function organ culture data indicate that SHH and FGF10 act cooperatively to bias development toward preputial outgrowth versus a persistent urethral groove (Wang & Zheng, 2025). Whether this cooperation constitutes a bona fide feedback loop (with mutual regulation) or parallel, convergent inputs remains unresolved for GT.

Taxonomic applicability:
Taxonimic Applicability:
In Mus musculus, global loss of FGF10 or FGFR2‑IIIb and tissue‑specific deletion of FGFR2 demonstrate that epithelial FGFR2‑IIIb signaling is required for urethral epithelial proliferation/stratification and ventral prepuce closure, with ectodermal deletion yielding severe failure of ventral enclosure and ventral tethering (Petiot et al., 2005; Gredler et al., 2015; Harada et al., 2015). In Rattus norvegicus, anti‑androgen exposures within the masculinization programming window (GD15.5–18.5) feminize urethral development and produce ventral fusion/prepuce defects, consistent with downstream consequences of reduced epithelial FGF signaling, although direct compartment‑specific FGFR2‑IIIb genetics in rat are limited (Welsh et al., 2008; Seifert et al., 2008; Sinclair et al., 2016; Sharpe, 2020). In Cavia porcellus, which normally retains an open urethral groove, organ‑culture manipulations show that inhibiting SHH/FGF restrains prepuce and maintains a groove in mouse GT, whereas adding SHH or FGF10 promotes prepuce outgrowth in guinea pig GT, indicating that the level of FGF10– FGFR2‑IIIb signaling causally biases development toward prepuce formation versus groove persistence, albeit with limited in vivo genetic confirmation in this species (Wang & Zheng, 2025). Together, these data provide a strong rodent‑wide rationale that reduced FGF10–FGFR2‑IIIb signaling in genital tissues leads to disrupted preputial epithelial morphogenesis.
Human foreskin from boys with hypospadias shows altered protein‑level patterns for FGF10/FGFR2 (and FGF8) versus controls; cohort genetics implicate FGF10 SNPs (population‑level risk) and rare FGFR2 variants (familial cases). Direct mechanistic data in embryonic human GT during the sensitive window are not available, so support is correlative.
Mammalia is plausible given conserved mesenchyme‑to‑epithelium FGF10→FGFR2‑IIIb signaling in external genital development, with caveats for species‑specific distal urethral/prepuce anatomy and timing (Amato et al., 2022; Haraguchi et al., 2000; Perriton et al., 2002; Seifert et al., 2010; Sharpe, 2020).
Life Stage Applicability:
In mouse, FGFR2‑IIIb is detectable in the urethral plate by ~E10.5, but preputial swellings initiate at ~E13–E13.5, cover the proximal glans by ~E15.5, and normally enclose the glans/shaft by ~E17–E17.5; loss of epithelial FGFR2 signaling produces defects detectable at or soon after preputial initiation and culminates in failed ventral prepuce closure by late gestation (Petiot et al., 2005; Satoh et al., 2004; Suzuki et al., 2002; Yamada et al., 2006; Gredler et al., 2015; Harada et al., 2015). In rat, sensitivity is concentrated within the fetal masculinization programming window (GD15.5–18.5), during which upstream anti‑androgen exposure yields ventral fusion/prepuce defects consistent with reduced epithelial FGF signaling (Welsh et al., 2008; Seifert et al., 2008; Sharpe, 2020). By analogy, the presumptive human window is ~8–14 gestational weeks, though direct fetal mechanistic data are limited (Sharpe, 2020). In guinea pig, organ‑culture experiments show that modulating SHH/FGF levels during embryonic stages shifts development toward preputial outgrowth versus persistent urethral groove, underscoring a level‑ and time‑dependent requirement for FGF10–FGFR2‑IIIb during the species‑specific embryonic window (Wang & Zheng, 2025).
Sex Applicability:
This KER operates in both sexes during the sexually indifferent stage of external genital development: in GT organ culture, AR antagonism produces similar dose‑dependent reductions of FGFR2‑IIIb and FGF10 in male and female explants, and DHT rescues FGFR2‑IIIb, indicating AR‑dependent control of the FGF10–FGFR2‑IIIb axis in both sexes (Petiot et al., 2005). Global loss of FGFR2‑IIIb or FGF10 yields severe external genital malformations consistent with hypospadias in embryos, with Petiot reporting effects across sexes, while tissue‑specific deletions of FGFR2 (characterized primarily in males) show that ectodermal FGFR2 is required for ventral prepuce closure and endodermal FGFR2 for urethral epithelial maturation (Petiot et al., 2005; Gredler et al., 2015). In vivo, however, androgen suppression within the programming window feminizes male urethral development whereas flutamide‑treated females show little change in urethral position, indicating that downstream morphogenetic consequences are more pronounced in males; this male‑biased sensitivity is consistent with higher androgen tone during the window rather than proven sex‑biased amplification of FGF10/FGFR2 expression per se (Seifert et al., 2008; Sharpe, 2020).

References:
Amato, R., Yao, H.-H.-C., & Zhao, F. (2022). One tool for many jobs: Divergent and conserved actions of androgen signaling in male internal reproductive tract and external genitalia. Frontiers in Endocrinology, 13, 910964. https://doi.org/10.3389/fendo.2022.910964
Beleza-Meireles, A., Lundberg, F., Lagerstedt, K., et al. (2007). FGFR2, FGF8, FGF10 and BMP7 as candidate genes for hypospadias. European Journal of Human Genetics, 15(4), 405–410. https://doi.org/10.1038/sj.ejhg.5201777
Carmichael, S. L., Ma, C., Choudhry, S., Lammer, E. J., Witte, J. S., & Shaw, G. M. (2013). Hypospadias and genes related to genital tubercle and early urethral development. Journal of Urology, 190(5), 1884–1892. https://doi.org/10.1016/j.juro.2013.05.061
Ching, S. T., Infante, C. R., Du, W., Sharir, A., Park, S., Menke, D. B., & Klein, O. D. (2018). Isl1 mediates mesenchymal expansion in the developing external genitalia via regulation of Bmp4, Fgf10 and Wnt5a. Human Molecular Genetics, 27(1), 107–119. https://doi.org/10.1093/hmg/ddx388
Emaratpardaz, N., Turkyilmaz, Z., et al. (2024). Comparison of FGF-8, FGF-10, FGF-Receptor 2, androgen receptor, estrogen receptor-α and SS in healthy and hypospadiac children. Balkan Journal of Medical Genetics, 27(1), 21–29. https://doi.org/10.2478/bjmg-2024-0002
Gredler, M. L., Seifert, A. W., & Cohn, M. J. (2015). Tissue-specific roles of Fgfr2 in development of the external genitalia. Development, 142(12), 2203–2212. https://doi.org/10.1242/dev.119891
Haid, B., Pechriggl, E., Nägele, F., et al. (2020). FGF8, FGF10 and FGF receptor 2 in foreskin of children with hypospadias: An analysis of immunohistochemical expression patterns and gene transcription. Journal of Pediatric Urology, 16(1), 41.e1–41.e10. https://doi.org/10.1016/j.jpurol.2019.10.007
Harada, M., Omori, A., Nakahara, C, Nakagata, N., Akita, K., & Yamada, G. (2015). Tissue-specific roles of FGF signaling in external genitalia development. Developmental Dynamics, 244(6), 759–773. https://doi.org/10.1002/dvdy.24277
Haraguchi, R., Suzuki, K., Murakami, R., et al. (2000). Molecular analysis of external genitalia formation: The role of fibroblast growth factor (Fgf) genes during genital tubercle formation. Development, 127(11), 2471–2479.
Itoh, N., & Ornitz, D. M. (2011). Fibroblast growth factors: From molecular evolution to roles in development, metabolism and disease. Journal of Biochemistry, 149(2), 121–130. https://doi.org/10.1093/jb/mvq166
Kurzrock, E. A., Baskin, L. S., & Cunha, G. R. (1999). Ontogeny of the male urethra: Theory of endodermal differentiation. Differentiation, 64(2), 115–122.
Lin, C., Yin, Y., Long, F., & Ma, L. (2008). Tissue-specific requirements of β-catenin in external genitalia development. Development, 135(16), 2815–2825. https://doi.org/10.1242/dev.020586
Ohuchi, H., Hori, Y., Yamasaki, M., Harada, H, Sekine, K., Kato, S., & Itoh, N. (2000). FGF10 acts as a major ligand for FGF receptor 2 IIIb in mouse multi-organ development. Biochemical and Biophysical Research Communications, 277(3), 643–649. https://doi.org/10.1006/bbrc.2000.3721
Ornitz, D. M. (2015). The fibroblast growth factor signaling pathway. WIREs Developmental Biology, 4(3), 215–266. https://doi.org/10.1002/wdev.176
Perriton, C. L., Powles, N., Chiang, C., Maconochie, M. K., & Cohn, M. J. (2002). Sonic hedgehog signaling from the urethral epithelium controls external genital development. Developmental Biology, 247(1), 26–46. https://doi.org/10.1006/dbio.2002.0668
Petiot, A., Perriton, C. L., Dickson, C., & Cohn, M. J. (2005). Development of the mammalian urethra is controlled by Fgfr2-IIIb. Development, 132(10), 2441–2450. https://doi.org/10.1242/dev.01778
Revest, J. M., Spencer-Dene, B., Kerr, K., De Moerlooze, L., Rosewell, I., & Dickson, C. (2001). Fibroblast growth factor receptor 2-IIIb acts upstream of Shh and Fgf4 and is required for limb bud maintenance but not for the induction of Fgf8, Fgf10, Msx1, or Bmp4. Developmental Biology, 231(1), 47–62. https://doi.org/10.1006/dbio.2000.0144
Seifert, A. W., Zheng, Z., Ormerod, B. K., & Cohn, M. J. (2010). Sonic hedgehog controls growth of external genitalia by regulating cell cycle kinetics. Nature Communications, 1, Article 23. https://doi.org/10.1038/ncomms1020
Sharpe, R. M. (2020). Androgens and the masculinization programming window: Human–rodent differences. Biochemical Society Transactions, 48(4), 1725–1735. https://doi.org/10.1042/BST20200200
Sinclair, A. W., Cao, M., Pask, A., Baskin, L. S., & Cunha, G. R. (2017). Flutamide-induced hypospadias in rats: A critical assessment. Differentiation, 94, 37–57. https://doi.org/10.1016/j.diff.2016.06.003
Satoh, Y., Haraguchi, R., Wright, T. J., Mansour, S. L., Partanen, J., Hajihosseini, M. K., Eswarakumar, V. P., Lonai, P., & Yamada, G. (2004). Regulation of external genitalia development by concerted actions of FGF ligands and FGF receptors. Anatomical Embryology, 208(6), 479–486. https://doi.org/10.1007/s00429-004-0419-9
Suzuki, K., Ogino, Y., Murakami, R., Satoh, Y., Bachiller, D., & Yamada, G. (2002). Embryonic development of mouse external genitalia: Insights into a unique mode of organogenesis. Evolution & Development, 4(2), 133–141.
Welsh, M., Saunders, P. T. K., Fisken, M., et al. (2008). Identification in rats of a programming window for reproductive tract masculinization, disruption of which leads to hypospadias and cryptorchidism. Journal of Clinical Investigation, 118(4), 1479–1490. https://doi.org/10.1172/JCI34241
Wang, X., & Zheng, Z. (2025). Comparative modulation of SHH/FGF signaling determines preputial outgrowth versus urethral groove persistence in rodent genital tubercle organ culture. Cells, 14, 348. https://doi.org/10.3390/cells14050348
Yamada, G., Suzuki, K., Haraguchi, R., et al. (2006). Molecular genetic cascades for external genitalia formation: An emerging organogenesis program. Developmental Dynamics, 235(7), 1738–1752. https://doi.org/10.1002/dvdy.20829
Yamada, S., et al. (2025). Down-regulation of FGF10 in hypospadias prepuce associated with severity. Journal of Pediatric Surgery Open, 10, 100206.